FGF1 (Homo sapiens): relations recorded in Comparative Toxicogenomics Database
Pathway Commons computed the links between genes from records about chemicals. Many just mean that two genes share a chemical or a treatment in the cited papers.

FGF1 changes the state of FGFR4 [PMID 1374684, 1379698, 1381348, 1656221, 2466336, 2833705 and 125 more]; MAPK1 [PMID 15231676]; MAPK3 [PMID 15231676].
FGF1 controls expression of A2M [PMID 34480604]; ABCC1 [PMID 34480604]; ACSL5 [PMID 34480604]; ACTN2 [PMID 34480604]; AFP [PMID 34480604]; ALB [PMID 34480604]; ALDOA [PMID 34480604]; AMHR2 [PMID 34480604]; ANXA1 [PMID 34480604]; APOA1 [PMID 34480604]; ASCL1 [PMID 34480604]; BMP5 [PMID 34480604]; CDC20 [PMID 34480604]; CDH10 [PMID 34480604]; CEACAM6 [PMID 34480604]; CIDEC [PMID 34480604]; COL3A1 [PMID 34480604]; CRYAB [PMID 34480604]; CYP24A1 [PMID 34480604]; CYP26B1 [PMID 34480604]; CYP3A5 [PMID 34480604]; DCC [PMID 34480604]; DCN [PMID 34480604]; DCX [PMID 34480604]; DHRS9 [PMID 34480604].
FGF1 controls expression of DNAJB1 [PMID 34480604]; EBF3 [PMID 34480604]; ECSCR [PMID 34480604]; EGLN3 [PMID 34480604]; ELAVL3 [PMID 34480604]; ELAVL4 [PMID 34480604]; EMX2 [PMID 34480604]; ESRG [PMID 34480604]; FABP1 [PMID 34480604]; FAH [PMID 34480604]; FBXO32 [PMID 34480604]; FGB [PMID 34480604]; FGF7 [PMID 34480604]; FGG [PMID 34480604]; FLRT3 [PMID 34480604]; FLT1 [PMID 34480604]; FOXD3 [PMID 34480604]; FOXG1 [PMID 34480604]; GADD45A [PMID 34480604]; GATA6 [PMID 34480604]; GCLM [PMID 34480604]; GPR183 [PMID 34480604]; GPX2 [PMID 34480604]; GRIA2 [PMID 34480604]; GRIA3 [PMID 34480604].
FGF1 controls expression of GSTA1 [PMID 34480604]; GSTA2 [PMID 34480604]; GSTO1 [PMID 34480604]; GSTP1 [PMID 34480604]; GUCY1A1 [PMID 34480604]; H2BC14 [PMID 34480604]; HAND2 [PMID 34480604]; HAVCR1 [PMID 34480604]; HES5 [PMID 34480604]; HMGCS2 [PMID 34480604]; HOXA2 [PMID 34480604]; HOXB3 [PMID 34480604]; HOXD4 [PMID 34480604]; HOXD8 [PMID 34480604]; HSD3B1 [PMID 34480604]; IGFBP7 [PMID 34480604]; IL1R1 [PMID 34480604]; ISL1 [PMID 34480604]; KEAP1 [PMID 34480604]; KRT6A [PMID 34480604]; LCK [PMID 34480604]; LEF1 [PMID 34480604]; LUM [PMID 34480604]; MAFG [PMID 34480604]; MLIP [PMID 34480604].
FGF1 controls expression of MMP1 [PMID 34480604]; MPZL1 [PMID 34480604]; MYL4 [PMID 34480604]; NQO1 [PMID 34480604]; NR2F1 [PMID 34480604]; NR2F2 [PMID 34480604]; OLIG2 [PMID 34480604]; OTX2 [PMID 34480604]; PDE1A [PMID 34480604]; PLN [PMID 34480604]; POU5F1 [PMID 34480604]; RBM20 [PMID 34480604]; RRAD [PMID 34480604]; SCARB1 [PMID 34480604]; SCN2A [PMID 34480604]; SEMA3C [PMID 34480604]; SERPINA1 [PMID 34480604]; SFRP2 [PMID 34480604]; SH3BP5 [PMID 34480604]; SLCO2B1 [PMID 34480604]; SOX1 [PMID 34480604]; SOX2 [PMID 34480604]; SPTSSB [PMID 34480604]; SQSTM1 [PMID 34480604]; SRXN1 [PMID 34480604].
FGF1 controls expression of STMN2 [PMID 34480604]; TBX2 [PMID 34480604]; TF [PMID 34480604]; TFAP2A [PMID 34480604]; TM4SF4 [PMID 34480604]; TTR [PMID 34480604]; TXNRD1 [PMID 34480604]; UGT2A3 [PMID 34480604]; VCAM1 [PMID 34480604]; VGLL1 [PMID 34480604]; VTN [PMID 34480604]; ZFAND2A [PMID 34480604].
FGF1 has its expression controlled by NOG [PMID 27188386]; TGFB1 [PMID 30165855].
FGF1 has its state changed by ATOX1 [PMID 16262243, 32278528]; ATP7A [PMID 11350187, 14985339, 15467011, 15923132, 16262243, 21336677 and 5 more]; ATP7B [PMID 16262243, 16549536, 24368744, 24522273, 32278528]; CLDN3 [PMID 16262243, 23053666]; CLDN4 [PMID 16262243, 23053666]; HPSE [PMID 12604602, 17121850]; MTHFR [PMID 16262243, 24583748]; SCO1 [PMID 16262243, 21563821]; SCO2 [PMID 16262243, 21563821, 23345593]; SELENBP1 [PMID 16262243, 23720494]; SLC31A1 [PMID 16262243, 25594011, 32278528]; SLC31A2 [PMID 16262243, 24522273]; SMIM1 [PMID 16262243, 23720494].
FGF1 is affected by (-)-epigallocatechin 3-gallate [PMID 20706672]; 17beta-estradiol [PMID 30165855]; 2,3,7,8-tetrachlorodibenzodioxine [PMID 19770486, 21296121, 24035824, 26290441]; 2-palmitoylglycerol [PMID 37199045]; 4,4'-sulfonyldiphenol [PMID 27685785, 30951980]; 9-cis-retinoic acid [PMID 15982314]; Aflatoxin B2 alpha [PMID 30157460]; Arsenic [PMID 25304211]; Arsenic Trioxide [PMID 21461292]; CGP 52608 [PMID 28238834]; Copper [PMID 16262243]; Glucose [PMID 31655124]; Osajin [PMID 20706672]; PD173074 [PMID 15709206]; Pomiferin [PMID 20706672]; Resveratrol [PMID 20706672]; Rosavin [PMID 20706672]; SU5402 [PMID 14871245]; aflatoxin B1 [PMID 27153756, 30157460]; all-trans-4-oxoretinoic acid [PMID 15982314]; all-trans-retinoic acid [PMID 15982314]; amlexanox [PMID 16300395]; aspartame [PMID 31655124]; benzo[a]pyrene [PMID 27901495, 30157460]; benzo[e]pyrene [PMID 30157460].
FGF1 is affected by bis(2-ethylhexyl) phthalate [PMID 31163220]; bisphenol A [PMID 21932408, 25181051, 29275510, 33221593, 33476716]; butanal [PMID 26079696]; cadmium atom [PMID 20570719]; cannabidiol [PMID 33244087]; chlorogenic acid [PMID 20706672]; cisplatin [PMID 22023808, 27392435]; copper(II) chloride; cyclosporin A [PMID 19770486, 27989131]; diazinon [PMID 22964155]; dorsomorphin [PMID 27188386]; ethanolamine [PMID 15802876]; ethylparaben [PMID 37690743]; genistein [PMID 20706672]; heparan sulfate; heparin [PMID 16219767]; isotretinoin [PMID 15982314]; kynurenic acid [PMID 16392031]; methapyrilene [PMID 30157460]; methotrexate [PMID 19192274]; nickel atom [PMID 12540486, 19130878, 24768652, 25583101]; nickel sulfate [PMID 22714537]; niclosamide [PMID 25174399]; puerarin [PMID 20706672]; quinolinic acid [PMID 16392031].
FGF1 is affected by rebaudioside A [PMID 31655124]; silicon dioxide [PMID 25895662]; sodium arsenite [PMID 34032870, 37682722]; steviol [PMID 31655124]; stevioside [PMID 31655124]; sulforaphane [PMID 31838189]; tanespimycin [PMID 31370342]; tetrathiomolybdate(2-) [PMID 18400376]; tocopherol [PMID 15878867]; valproic acid [PMID 27188386, 29154799].
FGF1 is in a complex with FGFR1 [PMID 15689573, 20422052]; FGFR2 [PMID 15689573]; RORA; S100A13; SYT1.